CXCL8: pathway-derived functional interactions
Reactome functional interaction network. Organism: Homo sapiens.

CXCL8 acts on [catalysis] IRS1, IRS2, PIK3CB, SHC1, SLA2, SOS1, SOS2.
CXCL8 is acted on by [activation] DNM1, GRK2, LPAR1, LPAR2, LPAR3, PPP2CA, PPP2R1A, RAB11A, RAB5A, RAB7A.
CXCL8 is acted on by [expression control] CEBPB, ETV4, FOS, GATA2, NFKB1, NFKB2, POU2F1, RARA, REL, RELA, TP53.
CXCL8 is functionally linked, without direction, to [same complex, shared input] ACKR1, ARRB1, ARRB2, CXCR1, CXCR2, FGR, GNAI1, GNAI2, GNAI3, GNAT3, GNB1, GNG2, HCK, IL10RA, IL11RA, IL12RB1, IL12RB2, IL13RA1, IL13RA2, IL20RA, IL23A, IL2RA, IL2RB, IL3RA, IL4R, IL5RA, IL6ST, LYN, SDC2, SDC3, VASP.
CXCL8 is functionally linked, without direction, to [shared input] GNA14, GNA15.
CXCL8 is inhibited by (-) [inhibition] GPSM1, GPSM3.